Reaction: UDP-D-glucose + 1,2-Diacyl-sn-glycerol <-> UDP + 3-D-Glucosyl-1,2-diacylglycerol (SABIO-RK)